Caption: cKD24 mutant showed DEGs in the canonical cell division pathway for alphaproteobacteria. DEGs in the cKD24 mutant that were downregulated (blue ovals) or upregulated (red ovals) with a cutoff threshold of log2FC ≥ 1.5 and P-adj/FDR ≤ 0.02. Non-DEGs are shown in yellow ovals. TolB (in white letters) was the only downregulated gene in the Tol-Pal complex (light blue oval). The cell division pathway was based on the KEGG pathway map for Cell cycle in C. crescentus.
Paper: RdsA Is a Global Regulator That Controls Cell Shape and Division in Rhizobium etli. Sofía Martínez-Absalón, et al. Front Microbiol. 2022;13:858440. PMC9022086, F6
Pathway figure: RdsA Is a Global Regulator That Controls Cell Shape and Division in Rhizobium etli
